Atrn (MGI:MGI:1341628)
GO-CAM causal activity model. Organism: Mus musculus.

Annotated activities:
- Atrn acts causally upstream of or within pigmentation (occurs in hair) [MGI:MGI:48643]
- Atrn acts causally upstream of or within cerebellum development (results in development of cerebellum) [PMID 18064672]
- Atrn acts causally upstream of or within regulation of multicellular organism growth [PMID 10086355]
- Atrn acts causally upstream of or within myelination [PMID 18064672]
- Atrn has protein binding; input a [PMID 11137996]
- Atrn has signaling receptor activity [PMID 11137996]